Nonnatural synthesis pathway of 1,3-propanediol reported in the literature and calculated by RetroBioCat
Computational tools for nonnatural pathway design: Algorithms, applications, and challenges. Yushuo Liu, et al. Biodes Res. 2025 Sep;7(3). PMC12709947, F5

Nonnatural synthesis pathway of 1,3-propanediol reported in the literature and calculated by RetroBioCat. (A) A synthetic pathway for 1,3-propanediol derived from nonglycerol precursors, as designed by Soucaille et al. [85]. (B) Results obtained with the pruning algorithm disabled in RetroBioCat. (C) Results obtained with the pruning algorithm enabled in RetroBioCat
